Calicheamicin biosynthetic gene cluster (DoBISCUIT) (part 4 of 4)

Organism: Micromonospora echinospora; strain NRRL 15839

- calS13 (Calm_00590, AF497482 70221-71351, +): NDP-sugar C-4 aminotransferase. aminodideoxypentose 4-hydroxyamino-6-deoxy-alpha-D-glucose; 2.3 modification addition of sugar moiety; EC 2.6.1.-
  PMID 12183629: The calicheamicin gene cluster and its iterative type I enediyne PKS. (Science. , 2002) PMID 16873021: Deciphering indolocarbazole and enediyne aminodideoxypentose biosynthesis through comparative genomics: insights from the AT2433 biosynthetic locus. (Chem Biol. , 2006) PMID 19058170: Natural-product sugar biosynthesis and enzymatic glycodiversification. (Angew Chem Int Ed Engl. , 2008) PMID 24911465: A general NMR-based strategy for the in situ characterization of sugar-nucleotide-dependent biosynthetic pathways. (Org Lett. , 2014) PMID 26023720: Structural Basis for the Stereochemical Control of Amine Installation in Nucleotide Sugar Aminotransferases. (ACS Chem Biol. , 2015) Curator's comment: [PMID:12183629] calicheamicin生合成遺伝子クラスターの報告 このORFは、Fig2の生合成clusterにexpected production of four unusual activated nucleotide sugars(S1 to S14)として示されているのみで、本文中特に触れていない。 --- [PMID: 16873021] AT2433生合成遺伝子の論文。CalS13はこれまでの研究からcalicheamicin経路におけるdTDP-6-deoxy-alpha-D-glycero-L-threo-4-hexulose-4-aminotransferaseとして同定された[ref. 60]との記述あり。 [ref:60 PMIDなし(1999)] Engineering a methymycin/pikromycin-calicheamicin hybrid: construction of two new macrolides carrying a designed sugar moiety. J Am Chem Soc Vol.121, No.42, Page9881-9882 この論文中ではcalHと表記されている(calS13のことらしい) この論文中に下記記述あり。 4-amino-4,6-dideoxyglucose は、transamination反応を経て4-ketosugarに一致するモノから派生すると予測される。最近の研究では描かれたC-4 aminotransferaseをエンコードするとして遺伝子calHがアサインされた[ref7: Ahlert, J.; Biggins, J. B.; Thorson, J. S.  Unpublished results]
- calG3 (Calm_00600, AF497482 71392-72522, +): glycosyltransferase. 4-hydroxyamino-6-deoxy-alpha-D-glucose; 2.3 modification addition of sugar moiety
  PMID 12183629: The calicheamicin gene cluster and its iterative type I enediyne PKS. (Science. , 2002) PMID 18721755: Biochemical and structural insights of the early glycosylation steps in calicheamicin biosynthesis. (Chem Biol. , 2008) Curator's comment: [PMID:12183629(2002)] calicheamicin生合成遺伝子クラスターの報告 このORFは、Fig2の生合成clusterにてfour glycosyltransferase genes (G1 to G4)として示されている。本文中ではふれていない。 [PMID:18721755(2008)] CalG3, CalG2の機能構造解析 CalG3を大腸菌にて発現、精製。 NDP-sugar specificityを調べたところ、CalG3はNDP依存性酵素で、calicheamycin生合成に必須の4,6-dideoxy-4-hydroxylamino-alpha-D-glucosyltransferase であることを示した。 また、calicheamicinoneに結合した糖を交換するCalG3の基質特異性を調べたところ、10種のsugar nucleotidesがCalG3の基質として認識され、基質認識能の多様性が示された。 CalG3の結晶構造解析は、CalG3がdimerであることを示した。 CalG3 monomerはN末とC末ドメインを持ち、C末端へリックスとN末ドメインの相互作用によって安定化していた。 His11とGlu115が触媒に関与すると推定。特にHis11は触媒活性に関与し、Glu115は立体的に妨げるためにcalicheamicinone hydroxyl nucleophileにaccessすると予測された。
- calO2 (Calm_00610, AF497482 72606-73799, +): cytochrome P450. orsellinic acid moiety C-3 hydroxylate; 3.3 modification reduction
  PMID 12183629: The calicheamicin gene cluster and its iterative type I enediyne PKS. (Science. , 2002) PMID 19055330: Characterization of CalE10, the N-oxidase involved in calicheamicin hydroxyaminosugar formation. (J Am Chem Soc. , 2008) PMID 18561189: Structural characterization of CalO2: a putative orsellinic acid P450 oxidase in the calicheamicin biosynthetic pathway. (Proteins. , 2009) Curator's comment: [PMID:12183629] calicheamicin生合成遺伝子クラスターの報告 このORFは、Fig2の生合成clusterにてorsellinic acid 生合成遺伝子と示されているのみ。本文中では特にふれていない。 [PMID:19055330] CalE10の機能解析 CalO2,CalE10のaminosugar N-oxidation機能を確かめるために、Streptomyces lividansで発現・精製、酵素学的解析を行っている。CalO2については、sugar nucleotide結合あるいは酸化が観察できず、aromatic acids合成に関与すると示唆している。 [PMID:18561189] CalO2の機能解析論文 CalO2の構造決定と、様々な基質存在下におけるligand-binding studiesを行った。 CalO3のiodination化の後に、CalO2によるPKS産物の修飾が起こることを結晶構造解析から明らかにした。基質と結合するCoA or ACPを要求するかもしれないと示した。 また、CalO3によるiodination化はCalO2によるhydroxylationより前に起こると示唆された。 Docking Studiesは、CalO5 ACP domainのhelix 2とCalO2のhelix B'がSer1216でinteractionする事を証明した。 Related Reference ACC P53554 PmId Curator's comment: Bacillus subtilis_bioI Biotin biosynthesis cytochrome P450 BioI の機能解析 サブクローニングし大腸菌にて発現。 acylated Escherichia coli acyl carrier protein と 共精製した。これを解析し、ビオチン生合成の前駆物質ピメリン酸の生成に関与するcarbon-carbon bond cleaving cytochrome P450であることを証明した。
- calO3 (Calm_00620, AF497482 73840-75102, +): putative halogenase. orsellinic acid moiety; 3.4 other modification
  PMID 12183629: The calicheamicin gene cluster and its iterative type I enediyne PKS. (Science. , 2002) PMID 18561189: Structural characterization of CalO2: a putative orsellinic acid P450 oxidase in the calicheamicin biosynthetic pathway. (Proteins. , 2009) Curator's comment: [PMID:12183629] calicheamicin生合成遺伝子クラスターの報告 このORFは、Fig2の生合成clusterにて、orsellinic acid生合成遺伝子と示されているのみ。本文中では特にふれていない。 [PMID:18561189] CalO2の機能解析論文 本文中に、calO3 (flavin-dependent halogenase)と表記有り。CalO3のヨウ素化の後に、CalO2(P450 oxidase)によるPKS産物の修飾が起こると結晶構造解析から明らかにした。そしてそれは、基質と結合するcoenzyme A or acyl carrier proteinを要求するかもしれないと示している。 recombinant holo-CalO2の解析から、ACPやCoAとの基質thioester接合体とヨウ素が、CalO2の認識に重要であることが示された。したがって、CalO3によるヨウ素化はCalO2によるhydroxylationより前に起こると考えている。 Related Reference ACC Q8GMI1 NITE C1027_00090 PmId PMID 16104723: Biosynthesis of the beta-amino acid moiety of the enediyne antitumor antibiotic C-1027 featuring beta-amino acyl-S-carrier protein intermediates. (J Am Chem Soc. , 2005) PMID 17887753: Regiospecific chlorination of (S)-beta-tyrosyl-S-carrier protein catalyzed by SgcC3 in the biosynthesis of the enediyne antitumor antibiotic C-1027. (J Am Chem Soc. , 2007) Curator's comment: Streptomyces globisporus Alkylhalidase C-1027生合成遺伝子sgcC3 [PMID:16104723] C-1027のbeta-amino acid moiety生合成の報告 SgcC2 のFT-MSの結果と、SgcC1のアミノ酸依存性のATP-[32P]PPi exchange dataは、SgcC1が(S)-beta-tyrosine特異的なadenylation enzymeで、SgcCとSgcC3はbeta-aminoacyl-S-SgcC2を基質として利用すると示した。 また、sgcC3, sgcCの各欠損株の産物より、SgcC3はSgcCよりも前に働くと推定している。 [PMID:1788
- calO4 (Calm_00630, AF497482 75152-76186, +): putative acyltransferase. orsellinic acid moiety; 3.4 other modification
  PMID 12183629: The calicheamicin gene cluster and its iterative type I enediyne PKS. (Science. , 2002) PMID 21987796: Complete set of glycosyltransferase structures in the calicheamicin biosynthetic pathway reveals the origin of regiospecificity. (Proc Natl Acad Sci U S A. , 2011) Curator's comment: [PMID:12183629] calicheamicin生合成遺伝子クラスターの報告 このORFは、Fig2の生合成clusterにて、orsellinic acid 生合成遺伝子と示されているのみ。本文中では特にふれていない。 [PMID:21987796] glycosyltransferaseの解析論文。 CalO4について本文には出ていないが、Fig.1 にて糖へのorsellinic acid moietyの付着に関与すると記載されている。 Related Reference ACC Q0R4P5 NITE Chth_00090 PmId PMID 19266533: Dissection of two acyl-transfer reactions centered on acyl-S-carrier protein intermediates for incorporating 5-chloro-6-methyl-O-methylsalicyclic acid into chlorothricin. (Chembiochem. , 2009) Curator's comment: Streptomyces antibioticus ChlB3 [DoBISCUIT]6-methylsalicylyltransferase 異種性発現、精製したChlB1 ACP domain, ChlB2, ChlB3, ChlB6を使い、ChlB1(PKS)-ACPからChlB2(ACP)への6-methylsalicylyl transferがChlB3によるものであり、ChlB6ではできないことをHPLCで確認している。6-methylsalicylic acid(6-MSA)では活性が検出されないので、ChlB1(PKS)-ACPから6-MSAとして放出されることなく、直接ChlB2(ACP)へ移動される。
- calO5 (Calm_00640, AF497482 76231-80046, +): polyketide synthase putative orsellinic acid synthase. iterative; 1.1 PKS
  modules and substrates: B1 acetyl-CoA; malonyl-CoA
  domain order (lower case is inactive): KS - AT - TH - ACP
  PMID 12183629: The calicheamicin gene cluster and its iterative type I enediyne PKS. (Science. , 2002) PMID 18561189: Structural characterization of CalO2: a putative orsellinic acid P450 oxidase in the calicheamicin biosynthetic pathway. (Proteins. , 2009) Curator's comment: [PMID:12183629] calicheamicin生合成遺伝子クラスターの報告 calO5は、orsellinic acid生合成のために反応するAviMに良く似ていることから、calicheamicin aryltetrasaccharide生合成に関与すると推定している。 iterative type I PKS このORFの機能解析はされていない。 [PMID:18561189] CalO2機能解析の報告 構造解析によりCalO5 ACP domainのhelix 2とCalO2のhelix B'がSer1216でinteractionする事を証明した。 Related Reference ACC O05170 NITE Avil_00210 PmId PMID 9335272: Cloning of an avilamycin biosynthetic gene cluster from Streptomyces viridochromogenes Tu57. (J Bacteriol. , 1997) Curator's comment: Streptomyces viridochromogenes Polyketide synthase_aviM Avilamycin生合成遺伝子クラスターの報告。 ORF1-4(orf1,aviM,aviD,aviE)のcloning。 このORFは、ORF2(aviM)。 AviMは6-methylsalicylic acid synthase(MSAS)と37% id。 ORF2を含むプラスミドを導入したS.lividance TK24とS.coelicolor CH999の培養液からdichloroisoeverninic acidの中間体であるorsellinic acidを検出した。AviMのモチーフ構成は、MSASが持つdehydratase domainとketo reductase domainを保存しておらず、MSASと同様にthioseteraseも保存していなかった。 サザンハイブリットによりtype II polyketide synthaseではなくtype I polyketide synthaseであることを確認。 ACC P87162 PmId Curator's comment: Aspergillus terreus_atX 6-methylsalicylic acid synthase 6-methylsalicylic acid synthase_ATXのdehydratase(DH) domainの機能的検証。 DH domainはACPに繋がれたbeta-hydroxytriketide中間体のdehydrationに関連しないが、ACPから6- methylsalicylic acidを放出するためにth
- calO6 (Calm_00650, AF497482 80077-81147, +): C-2 O-methyltransferase. orsellinic acid moiety; 3.2 modification methylation; EC 2.1.1.-
  PMID 12183629: The calicheamicin gene cluster and its iterative type I enediyne PKS. (Science. , 2002) PMID 21358050: Structural characterization of CalO1: a putative orsellinic acid methyltransferase in the calicheamicin-biosynthetic pathway. (Acta Crystallogr D Biol Crystallogr. , 2011) PMID 24978950: Characterization of the calicheamicin orsellinate C2-O-methyltransferase CalO6. (Chembiochem. , 2014) Curator's comment: [PMID:12183629](2002) calicheamicin生合成遺伝子クラスターの報告 このORFは、Fig2の生合成clusterにて、CalO1-CalO6がorsellinic acid 生合成遺伝子と示されているのみ。本文中では特にふれていない。 ----- [PMID:21358050](2011) CalO1の機能解析 cofactor(S-adenosylhomocysteine)に結合したCalO1を構造解析(2.4 Å resolution)。CalO1とCalO6の立体構造比較を行っている。CalO1とCalO6基質は似たような分子構造を共有していると思われ、基質結合領域のいくつかの残基の違いが基質再配向に影響を与え、その結果2つの酵素間で位置特異性の違いを生むと推定される。 CalO6はin vitroでN-acetyl cysteaminyl orsellinic acid(SNAc-orsellinic acid)のC2 OHの効率的なメチル化を証明した。(S. Singh & J. S. Thorson, unpublished work)。 ----- [PMID: 24978950](2014) abstract calicheamicin生合成に関連したputative orsellinic acid C2-O-methyltransferaseの機能的特徴づけ。 この調査から、C2-O-methylationはC3-hydroxylation/methylation と C5-iodinationより前に起こり、CoAまたはACPが結合した基質を必要とすることが示唆された。
- calU17 (Calm_00660, AF497482 81152-82102, +): hypothetical protein. 5.4 hypothetical protein
  PMID 12183629: The calicheamicin gene cluster and its iterative type I enediyne PKS. (Science. , 2002) Curator's comment: calicheamicin生合成遺伝子クラスターの報告 このORFは、Fig2の生合成clusterにて、unknown function(U1 to U22)と示されているのみ。本文中では特にふれていない。
- calU18 (Calm_00670, AF497482 82105-82371, +): hypothetical protein. 5.4 hypothetical protein
  PMID 12183629: The calicheamicin gene cluster and its iterative type I enediyne PKS. (Science. , 2002) Curator's comment: calicheamicin生合成遺伝子クラスターの報告 このORFは、Fig2の生合成clusterにて、unknown function(U1 to U22)と示されているのみ。本文中では特にふれていない。
- calS14 (Calm_00680, AF497482 82456-83886, +): putative NDP-sugar 2,3-dehydratase. aminodideoxypentose; 2.3 modification addition of sugar moiety
  PMID 12183629: The calicheamicin gene cluster and its iterative type I enediyne PKS. (Science. , 2002) PMID 19058170: Natural-product sugar biosynthesis and enzymatic glycodiversification. (Angew Chem Int Ed Engl. , 2008) Curator's comment: [PMID:12183629] calicheamicin生合成遺伝子クラスターの報告 このORFは、Fig2の生合成clusterにexpected production of four unusual activated nucleotide sugars(S1 to S14)として示されているのみで、本文中では特に触れていない。 [PMID:19058170] 天然糖の生合成に関する総論 この論文中で、UDP-alpha-D-glucoseから進む2 step(calS8, calS9)はdTDP-sugar pathwayでは前例のない経路であり、その後の4 step(calS14, calS12, calS13, calS10)はdTDP-sugar pathwayでは共通して保存されている経路であるがUDP-sugar生合成にとってはuniqueであると記述している。 Related Reference ACC B3TMP2 PmId PMID 17985890: Elucidation of the kijanimicin gene cluster: insights into the biosynthesis of spirotetronate antibiotics and nitrosugars. (J Am Chem Soc. , 2007) Curator's comment: BLAST id50% Actinomadura kijaniata Sugar 2,3-dehydratase_ KijB1 2,3-dehydratase活性を確認するため、KijB1とdTDP-4-keto-6-deoxy-D-glucoseを反応させると、予測されたdTDP-3,4-diketo-2,6-dideoxy-D-glucoseは観察されなかったが、その分解産物であるmaltolが検出された。この結果は2,3-dehydrataseとしてのKijB1の役割の証拠となった。 KijB1より容易に産生されるTylX3を代わりに用いて、dTDP-4-keto-6-deoxy-D-glucoseをTylX3, KijD10, and NADPHで2steps連続反応させるとdTDP-4-keto-2,6-dideoxy-D-glucoseが形成された。よってKijD10は3-ketoreductaseである。 ACC Q9ALN6 NITE Spino_00070 PmId PMID 18345667: In vitro characterization of the enzymes involved in TDP-D-forosamine biosynthesis in the spinosyn pathway of Saccharopolyspora spinosa. (J Am Chem Soc. , 2008) Curator's comment: BLAS
- calE10 (Calm_00690, AF497482 84045-85229, +): NDP-aminosugar N-oxidase. 4-hydroxyamino-6-deoxy-alpha-D-glucose; 2.3 modification addition of sugar moiety
  PMID 12183629: The calicheamicin gene cluster and its iterative type I enediyne PKS. (Science. , 2002) PMID 19055330: Characterization of CalE10, the N-oxidase involved in calicheamicin hydroxyaminosugar formation. (J Am Chem Soc. , 2008) Curator's comment: [PMID:12183629] calicheamicin生合成遺伝子クラスターの報告 このORFは、Fig2の生合成clusterにて、polyketide construction or modification (01 to O6 and E1 to E10)と示されているのみ。本文中では特にふれていない。 [PMID:19055330] CalE10の機能解析 Streptomyces lividansで発現・精製、酵素学的解析を行っている。NDP-aminosugar N-oxidaseに要求されることを証明。その酸化はグリコシル転移に先立って糖ヌクレオチド段階で生じることも確かめた。
- calU19 (Calm_00700, AF497482 85998-85300, -): calicheamicin resistance protein. 4.4 resistance
  PMID 12183629: The calicheamicin gene cluster and its iterative type I enediyne PKS. (Science. , 2002) PMID 25079510: Structure-guided functional characterization of enediyne self-sacrifice resistance proteins, CalU16 and CalU19. (ACS Chem Biol. , 2014) Curator's comment: [PMID: 12183629](2002) calicheamicin生合成遺伝子クラスターの報告 このORFは、Fig2の生合成clusterにて、unknown function(U1 to U22)と示されているのみ。本文中では特にふれていない。 --- [PMID: 25079510](2014) 構造ゲノム科学と生化学的特徴づけを用いたCalU16 と CalU19の機能解明。 CalCと類似した構造であり、同様に自己犠牲となるenediyne耐性タンパクである。
- calU20 (Calm_00710, AF497482 86669-86118, -): hypothetical protein. 5.4 hypothetical protein
  PMID 12183629: The calicheamicin gene cluster and its iterative type I enediyne PKS. (Science. , 2002) Curator's comment: calicheamicin生合成遺伝子クラスターの報告 このORFは、Fig2の生合成clusterにて、unknown function(U1 to U22)と示されているのみ。本文中では特にふれていない。
- calU21 (Calm_00720, AF497482 87271-86678, -): hypothetical protein. 5.4 hypothetical protein
  PMID 12183629: The calicheamicin gene cluster and its iterative type I enediyne PKS. (Science. , 2002) Curator's comment: calicheamicin生合成遺伝子クラスターの報告 このORFは、Fig2の生合成clusterにて、unknown function(U1 to U22)と示されているのみ。本文中では特にふれていない。
- calU22 (Calm_00730, AF497482 88853-87351, -): putative methyltransferase. 3.2 modification methylation
  PMID 12183629: The calicheamicin gene cluster and its iterative type I enediyne PKS. (Science. , 2002) Curator's comment: calicheamicin生合成遺伝子クラスターの報告 このORFは、Fig2の生合成clusterにて、unknown function(U1 to U22)と示されているのみ。本文中では特にふれていない。 Related Reference ACC A0A007 PmId Curator's comment: Streptomyces ghanaensis MoeK5_moeK5 28%id, 2e-21 moenomycin A生合成遺伝子 MoeK5はfirst sugar(unit F)のmethylationを制御すると推測。moeK5の欠損株を作製し、desmethylated MmA derivativeを検出した。
- calG4 (Calm_00740, AF497482 90348-89143, -): glycosyltransferase. aminodideoxypentose; 2.3 modification addition of sugar moiety

PKS Type: A: TypeI iterative, B: TypeI iterative
Starter Unit: A: acetyl-CoA, B: acetyl-CoA
Chain Length: A: 8, B: 4
Sugar Unit: 3-methoxy-L-rhamnose, aminodideoxypentose, 4-hydroxyamino-6-deoxy-alpha-D-glucose, 4-thio-2,4,6-trideoxy-D-glucose
Classification: Enediyne
Activity: Antibiotic, Antitumor
Composition: γ1I: C55H74IN3O21S4, Calicheamicin

References
The calicheamicin gene cluster and its iterative type I enediyne PKS. Ahlert J, Shepard E, Lomovskaya N, Zazopoulos E, Staffa A, Bachmann BO, Huang K, Fonstein L, Czisny A, Whitwam RE, Farnet CM, Thorson JS. Science. 297 (2002) 1173-6, PMID 12183629
On the origin of deoxypentoses: evidence to support a glucose progenitor in the biosynthesis of calicheamicin. Bililign T, Shepard EM, Ahlert J, Thorson JS. Chembiochem. 3 (2002) 1143-6, PMID 12404643
A genomics-guided approach for discovering and expressing cryptic metabolic pathways. Zazopoulos E, Huang K, Staffa A, Liu W, Bachmann BO, Nonaka K, Ahlert J, Thorson JS, Shen B, Farnet CM. Nat Biotechnol. 21 (2003) 187-90, PMID 12536216
Resistance to enediyne antitumor antibiotics by CalC self-sacrifice. Biggins JB, Onwueme KC, Thorson JS. Science. 301 (2003) 1537-41, PMID 12970566
Deciphering indolocarbazole and enediyne aminodideoxypentose biosynthesis through comparative genomics: insights from the AT2433 biosynthetic locus. Gao Q, Zhang C, Blanchard S, Thorson JS. Chem Biol. 13 (2006) 733-43, PMID 16873021
Exploiting the reversibility of natural product glycosyltransferase-catalyzed reactions. Zhang C, Griffith BR, Fu Q, Albermann C, Fu X, Lee IK, Li L, Thorson JS. Science. 313 (2006) 1291-4, PMID 16946071
Structural insight into the self-sacrifice mechanism of enediyne resistance. Singh S, Hager MH, Zhang C, Griffith BR, Lee MS, Hallenga K, Markley JL, Thorson JS. ACS Chem Biol. 1 (2006) 451-60, PMID 17168523
Evidence for a novel phosphopantetheinyl transferase domain in the polyketide synthase for enediyne biosynthesis. Murugan E, Liang ZX. FEBS Lett. 582 (2008) 1097-103, PMID 18319060
Characterization of a carbonyl-conjugated polyene precursor in 10-membered enediyne biosynthesis. Kong R, Goh LP, Liew CW, Ho QS, Murugan E, Li B, Tang K, Liang ZX. J Am Chem Soc. 130 (2008) 8142-3, PMID 18529057
Structural characterization of CalO2: a putative orsellinic acid P450 oxidase in the calicheamicin biosynthetic pathway. McCoy JG, Johnson HD, Singh S, Bingman CA, Lei IK, Thorson JS, Phillips GN Jr. Proteins. 74 (2009) 50-60, PMID 18561189
Biochemical and structural insights of the early glycosylation steps in calicheamicin biosynthesis. Zhang C, Bitto E, Goff RD, Singh S, Bingman CA, Griffith BR, Albermann C, Phillips GN Jr, Thorson JS. Chem Biol. 15 (2008) 842-53, PMID 18721755
Cloning and characterization of CalS7 from Micromonospora echinospora sp. calichensis as a glucose-1-phosphate nucleotidyltransferase. Simkhada D, Oh TJ, Kim EM, Yoo JC, Sohng JK. Biotechnol Lett. 31 (2009) 147-53, PMID 18807197
Characterization of CalE10, the N-oxidase involved in calicheamicin hydroxyaminosugar formation. Johnson HD, Thorson JS. J Am Chem Soc. 130 (2008) 17662-3, PMID 19055330
Natural-product sugar biosynthesis and enzymatic glycodiversification. Thibodeaux CJ, Melancon CE 3rd, Liu HW. Angew Chem Int Ed Engl. 47 (2008) 9814-59, PMID 19058170
Characterization of CalS9 in the biosynthesis of UDP-xylose and the production of xylosyl-attached hybrid compound. Simkhada D, Oh TJ, Pageni BB, Lee HC, Liou K, Sohng JK. Appl Microbiol Biotechnol. 83 (2009) 885-95, PMID 19290519
Structure and catalytic mechanism of the thioesterase CalE7 in enediyne biosynthesis. Kotaka M, Kong R, Qureshi I, Ho QS, Sun H, Liew CW, Goh LP, Cheung P, Mu Y, Lescar J, Liang ZX. J Biol Chem. 284 (2009) 15739-49, PMID 19357082
Production of octaketide polyenes by the calicheamicin polyketide synthase CalE8: implications for the biosynthesis of enediyne core structures. Belecki K, Crawford JM, Townsend CA. J Am Chem Soc. 131 (2009) 12564-6, PMID 19689130
Structural characterization of CalO1: a putative orsellinic acid methyltransferase in the calicheamicin-biosynthetic pathway. Chang A, Singh S, Bingman CA, Thorson JS, Phillips GN Jr. Acta Crystallogr D Biol Crystallogr. 67 (2011) 197-203, PMID 21358050
Solution structures of the acyl carrier protein domain from the highly reducing type I iterative polyketide synthase CalE8. Lim J, Kong R, Murugan E, Ho CL, Liang ZX, Yang D. PLoS One. 6 (2011) e20549, PMID 21674045
Complete set of glycosyltransferase structures in the calicheamicin biosynthetic pathway reveals the origin of regiospecificity. Chang A, Singh S, Helmich KE, Goff RD, Bingman CA, Thorson JS, Phillips GN Jr. Proc Natl Acad Sci U S A. 108 (2011) 17649-54, PMID 21987796
Rigidifying acyl carrier protein domain in iterative type I PKS CalE8 does not affect its function. Lim J, Sun H, Fan JS, Hameed IF, Lescar J, Liang ZX, Yang D. Biophys J. 103 (2012) 1037-44, PMID 23009853
Environmental control of the calicheamicin polyketide synthase leads to detection of a programmed octaketide and a proposal for enediyne biosynthesis. Belecki K, Townsend CA. Angew Chem Int Ed Engl. 51 (2012) 11316-9, PMID 23042574
Structural and Functional Characterization of CalS11, a TDP-Rhamnose 3'-O-Methyltransferase Involved in Calicheamicin Biosynthesis. Singh S, Chang A, Helmich KE, Bingman CA, Wrobel RL, Beebe ET, Makino S, Aceti DJ, Dyer K, Hura GL, Sunkara M, Morris AJ, Phillips GN Jr, Thorson JS. ACS Chem Biol. 8 (2013) 1632-9, PMID 23662776
Biochemical determination of enzyme-bound metabolites: preferential accumulation of a programmed octaketide on the enediyne polyketide synthase CalE8. Belecki K, Townsend CA. J Am Chem Soc. 135 (2013) 14339-48, PMID 24041368
A general NMR-based strategy for the in situ characterization of sugar-nucleotide-dependent biosynthetic pathways. Singh S, Peltier-Pain P, Tonelli M, Thorson JS. Org Lett. 16 (2014) 3220-3, PMID 24911465
Characterization of the calicheamicin orsellinate C2-O-methyltransferase CalO6. Singh S, Nandurkar NS, Thorson JS. Chembiochem. 15 (2014) 1418-21, PMID 24978950
Enediyne polyketide synthases stereoselectively reduce the beta-ketoacyl intermediates to beta-D-hydroxyacyl intermediates in enediyne core biosynthesis. Ge HM, Huang T, Rudolf JD, Lohman JR, Huang SX, Guo X, Shen B. Org Lett. 16 (2014) 3958-61, PMID 25019332
Structure-guided functi